MNXR99651: farnesyltranstransferase (3-hyroxy)

Reaction: diphosphate + 3-hydroxy-geranylgeranyl diphosphate = 3-hydroxy-farnesyl diphosphate + isopentenyl diphosphate
Not balanced or not checked.
Compounds:
- diphosphate (MNXM11; chebi:33019), HO7P2, charge -3, SMILES [H]OP(=O)([O-])OP(=O)([O-])[O-]
- 3-hydroxy-geranylgeranyl diphosphate (MNXM6809; biggM:3hggdp)
- 3-hydroxy-farnesyl diphosphate (MNXM6807; biggM:3hfrdp)
- isopentenyl diphosphate (MNXM83; chebi:128769), C5H9O7P2, charge -3, SMILES C=C(C)CCOP(=O)([O-])OP(=O)([O-])[O-]

The same reaction in each source database:
- BiGG FRTT2: Diphosphate + 3-hydroxy-geranylgeranyl diphosphate = Isopentenyl diphosphate + 3-hydroxy-farnesyl diphosphate
- ModelSEED rxn10523 (farnesyltranstransferase (3-hyroxy); FRTT2): Isopentenyldiphosphate + 3-hydroxy-farnesyl diphosphate = PPi + H+ + 3-hydroxy-geranylgeranyl diphosphate
